DCTN1 (Homo sapiens): relations recorded in PhosphoSitePlus

DCTN1 has its phosphorylation controlled by AURKA [PMID 23547029, 24719451]; CDK1 [PMID 20679239, 22067460]; PLK1 [PMID 20679239, 23661607].